Lipoprotein biosynthesis (diacylglyceryl transfer) in Legionella pneumophila (strain Corby)

Class: Protein modification

Member: Phosphatidylglycerol--prolipoprotein diacylglyceryl transferase, gene lgt (LPC_3155), UniProt A5II42, EC 2.5.1.145
  L-cysteinyl-[prolipoprotein] + a 1,2-diacyl-sn-glycero-3-phospho-(1'-sn-glycerol) = an S-1,2-diacyl-sn-glyceryl-L-cysteinyl-[prolipoprotein] + sn-glycerol 1-phosphate + H(+) [RHEA:56712]
  Location: Cell inner membrane; Multi-pass membrane protein
  Function: Catalyzes the transfer of the diacylglyceryl group from phosphatidylglycerol to the sulfhydryl group of the N-terminal cysteine of a prolipoprotein, the first step in the formation of mature lipoproteins.
  Evidence for the pathway: by sequence model
